FES: pathway-derived functional interactions
Reactome functional interaction network. Organism: Homo sapiens.

FES acts on [activation] PIK3CA, PIK3R1.
FES acts on [catalysis, same complex, shared input] CRMP1, DPYSL2, DPYSL3, DPYSL4, DPYSL5, FYN, NRP1, PLXNA1, PLXNA2, PLXNA3, PLXNA4, SEMA3A.
FES acts on [catalysis] LIMK1, RRAS.
FES is acted on by [activation] ANGPT1, ANGPT2, KDR, TEK, VEGFA.
FES is acted on by [expression control] EP300, SP1, SPI1.
FES is functionally linked, without direction, to [same complex, shared input] IL2RG, IL4, IL4R, IRS2, JAK1, JAK3, KIT, KITLG, PAK1, PAK2, PAK3, RAC1, RND1.